SynGO synapse annotation of Slc6a17
GO-CAM causal activity model. Organism: Rattus norvegicus.
Rationale: Fig.3 NTT4/RXT-1 localizes to synaptic vesicles in striatal subcellular fractions from rat synaptosomes. The pattern of NTT4/RXT-1 immunoreactivity (Western Blot) is similar to the one of the synaptic vesicle protein synaptophysin (Fig 3). Antibody: purified rb polyclonal anti-Rxt1 (No KO control, but specificity was tested in an earlier study - see link above) Fig.4-8 Two procedures were used for immunolabelling: immunoperoxidase and silver-intensified immunogold. Antibody: purified rb polyclonal anti-Rxt1 (No KO control, but specificity was tested in an earlier study - see link above). 6/6/2017 Pim - Protein has TM domains (Uniprot) justifying an "integral component... " extension.. Experimental description: FIG. 3. Western blotting detection of Rxt1, RDAT and synaptophysin in rat striatal subcellular fractions. Rat striatal subcellular fractions were prepared... Fig.4-8 Adult male Sprague-Dawley rats (250 ± 50 g) were deeply anaesthetized by sodium pentobarbital (50 mg/kg, i.p.) and perfused...
Gene products: Slc6a17

Annotated activities:
1. activity of Slc6a17 [cell fractionation, electron microscopy, immunodetection assay, qualitative western immunoblotting: PMID 10103130]
   occurs in: synaptic vesicle membrane (part of GABA-ergic synapse (part of brain)) [PMID 10103130]

2. activity of Slc6a17 [cell fractionation, electron microscopy, immunodetection assay, qualitative western immunoblotting: PMID 10103130]
   occurs in: synaptic vesicle membrane (part of glutamatergic synapse (part of brain)) [PMID 10103130]